probable type II secretion system protein (PA2675); also called hplT

Organism: Pseudomonas aeruginosa PAO1
Location: Cytoplasmic Membrane
General function: protein secretion by the type II secretion system
Specific function: protein transporter activity

Gene Ontology:
Component: type II protein secretion system complex
Function: protein transporter activity
Process: protein secretion by the type II secretion system